hydrogenobyrinate (cpd40928) in ModelSEED biochemistry

formula C45H55N4O14, charge -5; SMILES C/C1=C2/[NH+]=C(/C=C3\[NH+]=C(/C(C)=C4\N[C@@](C)([C@@H]5N=C1[C@](C)(CCC(=O)[O-])[C@H]5CC(=O)[O-])[C@@](C)(CC(=O)[O-])[C@@H]4CCC(=O)[O-])[C@@](C)(CC(=O)[O-])[C@@H]3CCC(=O)[O-])C(C)(C)[C@@H]2CCC(=O)[O-]; InChIKey MYMATQFDUQLSCD-IPUCCYEASA-I

ChEBI 77873

Formed in:
- 2 H+ + Precorrin 8 <=> hydrogenobyrinate (rxn49482)
Consumed in:
- 2 H2O + 2 ATP + 2 L-Glutamine + hydrogenobyrinate <=> 2 ADP + 2 Phosphate + 2 L-Glutamate + 2 H+ + hydrogenobyrinate a,c-diamide (rxn48762)